Regulon: THF regulon
Species: Streptococcus uberis 0140J
Database: RegPrecise 3
Biological process: Folate metabolism
Effector: Tetrahydrofolate
Regulator family: RF01831
Regulog: THF - Streptococcaceae
Regulator type: RNA regulatory element
Size: 1 genes in 1 operons
Method: comparative genomics reconstruction; positions are relative to the first gene's start codon

Regulated operons:
- folT. Element: ACAGAGTAGATGGTT... at -129 (score 72.4). Genes: folT (SUB1256): Substrate-specific component FolT of folate ECF transporter.
